Mechanochemically assembled organometallic complexes: a mechanistic study
Mechanochemically assembled organometallic complexes: a mechanistic study. Lama Hamdouna, et al. Chem Sci. 2026 May 22;17(26). PMC13195403, F7

(A). Computed reaction pathways from 8′ and 4 to 5a. Values reported are ΔG in the gas phase (black values) and in CH2Cl2 (red values) in kcal mol−1.54,55 (B). Computed reaction pathway from 1 to 2 and finally to 3 in solution (red values) and in the gas phase (black values) in kcal mol−1
